# CTNNB1+phosphate (Catenin beta-1, CTNNB1, UniProt P35222)

Organism: Homo sapiens
Cofactors: Phosphate

## Reactions it takes part in
[Glycogen synthase kinase-3 beta (GSK3B):p] + AXIN1+APC+CTNNB1 Complex => [AXIN1+phosphate:APC+phosphate:CTNNB1+phosphate]
[AXIN1+phosphate:APC+phosphate:CTNNB1+phosphate] => AXIN1+phosphate + CTNNB1+phosphate
[AXIN1+phosphate:APC+phosphate:CTNNB1+phosphate] + CTNNB1+phosphate => 
 => CTNNB1+phosphate + Ub
CTNNB1+phosphate + Ub => Catenin beta-1 (CTNNB1) + Ub
PPP2CA + [AXIN1+phosphate:APC+phosphate:CTNNB1+phosphate] => AXIN1+phosphate + CTNNB1+phosphate
[AXIN1+phosphate:APC+phosphate:CTNNB1+phosphate] + CTNNB1+phosphate + F-box/WD repeat-containing protein 1A (BTRC) => [CTNNB1+phosphate:F-box/WD repeat-containing protein 1A (BTRC)]
[CTNNB1+phosphate:F-box/WD repeat-containing protein 1A (BTRC)] + Ub => CTNNB1+phosphate + Ub

## Function
Involved in signal transduction through the Wnt pathway. Nuclear beta-catenin it involved in transcriptional regulation by association with transcription factors of the TCF/LEF family